# Herpesviridae assemblin
KEGG ortholog K25930
Symbol: assemblin
EC: 3.4.21.97

Functional classification
  KEGG Orthology (KO) > Brite Hierarchies > Protein families: metabolism > Peptidases and inhibitors
  KEGG Orthology (KO) > Brite Hierarchies > Viral protein families > Viral proteins
  Enzymes > 3. Hydrolases > 3.4  Acting on peptide bonds (peptidases) > 3.4.21  Serine endopeptidases > 3.4.21.97  assemblin
  Peptidases and inhibitors > Serine peptidases > Family S21: assemblin family
  Viral proteins > dsDNA viruses > Epstein-Barr virus (Human herpesvirus 4)

References
  Henson BW et al. Self-assembly of Epstein-Barr virus capsids. J Virol 83:3877-90 (2009) doi:10.1128/JVI.01733-08
